EC 2.4.2.7: adenine phosphoribosyltransferase (part 1 of 2)

Reaction catalysed:
- AMP + diphosphate = 5-phospho-alpha-D-ribose 1-diphosphate + adenine
Other names: AMP diphosphorylase; AMP pyrophosphorylase; APRT; transphosphoribosidase
Comments:
- 5-Amino-4-imidazolecarboxamide can replace adenine.
Class: Transferases (EC 2.-.-.-) > Glycosyltransferases (EC 2.4.-.-) > Pentosyltransferases (EC 2.4.2.-)
Rhea reactions: AMP + diphosphate = 5-phospho-alpha-D-ribose 1-diphosphate + adenine (RHEA:16609)
Cofactors recorded on its proteins: Mg(2+) (7)
Pathways recorded on its proteins:
- Purine metabolism; AMP biosynthesis via salvage pathway; AMP from adenine (644)

Swiss-Prot proteins (644 in 638 organisms):
- Acaryochloris marina (strain MBIC 11017): apt (B0CBF7)
- Acetivibrio thermocellus (strain ATCC 27405 / DSM 1237 / JCM 9322 / NBRC 103400 / NCIMB 10682 / NRRL B-4536 / VPI 7372) (Clostridium thermocellum): apt (A3DF48)
- Acholeplasma laidlawii (strain PG-8A): apt (A9NGG3)
- Acidiphilium cryptum (strain JF-5): apt (A5FVJ4)
- Acidobacterium capsulatum (strain ATCC 51196 / DSM 11244 / BCRC 80197 / JCM 7670 / NBRC 15755 / NCIMB 13165 / 161): apt (C1F3T2)
- Acidothermus cellulolyticus (strain ATCC 43068 / DSM 8971 / 11B): apt (A0LUK1)
- Acidovorax ebreus (strain TPSY) (Diaphorobacter sp. (strain TPSY)): apt (B9MIH9)
- Acidovorax sp. (strain JS42): apt (A1WDB0)
- Actinobacillus pleuropneumoniae serotype 3 (strain JL03): apt (B0BSS1)
- Actinobacillus pleuropneumoniae serotype 5b (strain L20): apt (A3MYY8)
- Actinobacillus pleuropneumoniae serotype 7 (strain AP76): apt (B3H0A8)
- Actinobacillus succinogenes (strain ATCC 55618 / DSM 22257 / CCUG 43843 / 130Z): apt (A6VMZ1)
- Aeromonas hydrophila subsp. hydrophila (strain ATCC 7966 / DSM 30187 / BCRC 13018 / CCUG 14551 / JCM 1027 / KCTC 2358 / NCIMB 9240 / NCTC 8049): apt (A0KKD3)
- Aeromonas salmonicida (strain A449): apt (A4SMN3)
- Agathobacter rectalis (strain ATCC 33656 / DSM 3377 / JCM 17463 / KCTC 5835 / VPI 0990) (Eubacterium rectale): apt (C4ZF43)
- Agrobacterium fabrum (strain C58 / ATCC 33970) (Agrobacterium tumefaciens (strain C58)): apt (Q8UD91)
- Albidiferax ferrireducens (strain ATCC BAA-621 / DSM 15236 / T118) (Rhodoferax ferrireducens): apt (Q21QM7)
- Aliarcobacter butzleri (strain RM4018) (Arcobacter butzleri): apt (A8ESP0)
- Aliivibrio fischeri (strain ATCC 700601 / ES114) (Vibrio fischeri): apt (Q5E463)
- Aliivibrio salmonicida (strain LFI1238) (Vibrio salmonicida (strain LFI1238)): apt (B6EJ41)
- Alkaliphilus metalliredigens (strain QYMF): apt (A6TQN8)
- Alkaliphilus oremlandii (strain OhILAs) (Clostridium oremlandii (strain OhILAs)): apt (A8MGN2)
- Anaeromyxobacter dehalogenans (strain 2CP-C): apt (Q2INZ6)
- Anaeromyxobacter dehalogenans (strain ATCC BAA-258 / DSM 21875 / 2CP-1): apt (B8JDQ9)
- Anaeromyxobacter sp. (strain Fw109-5): apt (A7H8F4)
- Anaeromyxobacter sp. (strain K): apt (B4UE87)
- Arabidopsis thaliana (Mouse-ear cress): APT1 (P31166), APT2 (Q42563), APT3 (Q9SUW2), APT4 (Q9SU38), APT5 (Q9LFP0)
- Arthrobacter sp. (strain FB24): apt (A0JV33)
- Azorhizobium caulinodans (strain ATCC 43989 / DSM 5975 / JCM 20966 / LMG 6465 / NBRC 14845 / NCIMB 13405 / ORS 571): apt (A8IEI6)
- Bacillus anthracis: apt (Q81LI1)
- Bacillus anthracis (strain A0248): apt (C3P995)
- Bacillus anthracis (strain CDC 684 / NRRL 3495): apt (C3L613)
- Bacillus cereus (strain AH187): apt (B7HQG7)
- Bacillus cereus (strain AH820): apt (B7JPZ4)
- Bacillus cereus (strain ATCC 10987 / NRS 248): apt (Q730C4)
- Bacillus cereus (strain ATCC 14579 / DSM 31 / CCUG 7414 / JCM 2152 / NBRC 15305 / NCIMB 9373 / NCTC 2599 / NRRL B-3711): apt (Q817X3)
- Bacillus cereus (strain B4264): apt (B7HE42)
- Bacillus cereus (strain G9842): apt (B7IIS0)
- Bacillus cereus (strain Q1): apt (B9IYY2)
- Bacillus cereus (strain ZK / E33L): apt (Q634D6)
- Bacillus cytotoxicus (strain DSM 22905 / CIP 110041 / 391-98 / NVH 391-98): apt (A7GT90)
- Bacillus licheniformis (strain ATCC 14580 / DSM 13 / JCM 2505 / CCUG 7422 / NBRC 12200 / NCIMB 9375 / NCTC 10341 / NRRL NRS-1264 / Gibson 46): apt (Q65GQ8)
- Bacillus mycoides (strain KBAB4) (Bacillus weihenstephanensis): apt (A9VIN4)
- Bacillus pumilus (strain SAFR-032): apt (A8FFQ0)
- Bacillus subtilis (strain 168): apt (O34443)
- Bacillus thuringiensis (strain Al Hakam): apt (A0RJ16)
- Bacillus thuringiensis subsp. konkukian (strain 97-27): apt (Q6HDB8)
- Bacillus velezensis (strain DSM 23117 / BGSC 10A6 / LMG 26770 / FZB42) (Bacillus amyloliquefaciens subsp. plantarum): apt (A7Z756)
- Bacteroides fragilis (strain ATCC 25285 / DSM 2151 / CCUG 4856 / JCM 11019 / LMG 10263 / NCTC 9343 / Onslow / VPI 2553 / EN-2): apt (Q5LIY6)
- Bacteroides fragilis (strain YCH46): apt (Q650H6)
- Bacteroides thetaiotaomicron (strain ATCC 29148 / DSM 2079 / JCM 5827 / CCUG 10774 / NCTC 10582 / VPI-5482 / E50): apt (Q8A2N8)
- Bdellovibrio bacteriovorus (strain ATCC 15356 / DSM 50701 / NCIMB 9529 / HD100): apt (Q6MPK7)
- Beijerinckia indica subsp. indica (strain ATCC 9039 / DSM 1715 / NCIMB 8712): apt (B2IBU5)
- Bifidobacterium adolescentis (strain ATCC 15703 / DSM 20083 / NCTC 11814 / E194a): apt (A1A1K5)
- Bifidobacterium animalis subsp. lactis (strain AD011): apt (B8DUE5)
- Bifidobacterium longum (strain DJO10A): apt (B3DRY2)
- Bifidobacterium longum (strain NCC 2705): apt (Q8G6B5)
- Bifidobacterium longum subsp. infantis (strain ATCC 15697 / DSM 20088 / JCM 1222 / NCTC 11817 / S12): apt (B7GR20)
- Blochmanniella floridana: apt (Q7VRB8)
- Blochmanniella pennsylvanica (strain BPEN): apt (Q493A5)
- Bordetella avium (strain 197N): apt (Q2KUE4)
- Bordetella bronchiseptica (strain ATCC BAA-588 / NCTC 13252 / RB50) (Alcaligenes bronchisepticus): apt (Q7WEY7)
- Bordetella parapertussis (strain 12822 / ATCC BAA-587 / NCTC 13253): apt (Q7W3L2)
- Bordetella pertussis (strain Tohama I / ATCC BAA-589 / NCTC 13251): apt (Q7W089)
- Bordetella petrii (strain ATCC BAA-461 / DSM 12804 / CCUG 43448 / CIP 107267 / Se-1111R): apt (A9I0U7)
- Borrelia garinii subsp. bavariensis (strain ATCC BAA-2496 / DSM 23469 / PBi) (Borreliella bavariensis): apt (Q65ZZ7)
- Borreliella afzelii (strain PKo) (Borrelia afzelii): apt (Q0SM77)
- Borreliella burgdorferi (strain ATCC 35210 / DSM 4680 / CIP 102532 / B31) (Borrelia burgdorferi): apt (O51718)
- Borreliella burgdorferi (strain ZS7) (Borrelia burgdorferi): apt (B7J0M3)
- Bos taurus (Bovine): APRT (Q56JW4)
- Brachyspira hyodysenteriae (strain ATCC 49526 / WA1): apt (C0QVL4)
- Bradyrhizobium diazoefficiens (strain JCM 10833 / BCRC 13528 / IAM 13628 / NBRC 14792 / USDA 110): apt (Q89SB5)
- Bradyrhizobium sp. (strain BTAi1 / ATCC BAA-1182): apt (A5EE90)
- Bradyrhizobium sp. (strain ORS 278): apt (A4YPM4)
- Brevibacillus brevis (strain 47 / JCM 6285 / NBRC 100599): apt (C0ZAP9)
- Brucella abortus (strain 2308): apt (Q2YM57)
- Brucella abortus (strain S19): apt (B2S701)
- Brucella abortus biovar 1 (strain 9-941): apt (Q57BX7)
- Brucella anthropi (strain ATCC 49188 / DSM 6882 / CCUG 24695 / JCM 21032 / LMG 3331 / NBRC 15819 / NCTC 12168 / Alc 37) (Ochrobactrum anthropi): apt (A6WZD8)
- Brucella canis (strain ATCC 23365 / NCTC 10854 / RM-666): apt (A9M6K5)
- Brucella melitensis biotype 1 (strain ATCC 23456 / CCUG 17765 / NCTC 10094 / 16M): apt (P63542)
- Brucella ovis (strain ATCC 25840 / 63/290 / NCTC 10512): apt (A5VRR9)
- Brucella suis (strain ATCC 23445 / NCTC 10510): apt (B0CHX9)
- Brucella suis biovar 1 (strain 1330): apt (P63543)
- Burkholderia ambifaria (strain ATCC BAA-244 / DSM 16087 / CCUG 44356 / LMG 19182 / AMMD) (Burkholderia cepacia (strain AMMD)): apt (Q0BBS3)
- Burkholderia ambifaria (strain MC40-6): apt (B1YN34)
- Burkholderia cenocepacia (strain HI2424): apt (A0KAK7)
- Burkholderia lata (strain ATCC 17760 / DSM 23089 / LMG 22485 / NCIMB 9086 / R18194 / 383): apt (Q39CV8)
- Burkholderia mallei (strain NCTC 10229): apt (A2S6D4)
- Burkholderia mallei (strain SAVP1): apt (A1UZL8)
- Burkholderia multivorans (strain ATCC 17616 / 249): apt (A9AF06)
- Burkholderia orbicola (strain AU 1054): apt (Q1BTI4)
- Burkholderia orbicola (strain MC0-3): apt (B1JYN1)
- Burkholderia pseudomallei (strain 1106a): apt (A3NRB5)
- Burkholderia pseudomallei (strain 1710b): apt (Q3JW68)
- Burkholderia pseudomallei (strain 668): apt (A3N5L9)
- Burkholderia pseudomallei (strain K96243): apt (Q63XK0)
- Burkholderia thailandensis (strain ATCC 700388 / DSM 13276 / CCUG 48851 / CIP 106301 / E264): apt (Q2T199)
- Burkholderia vietnamiensis (strain G4 / LMG 22486) (Burkholderia cepacia (strain R1808)): apt (A4JHX7)
- Butyrivibrio fibrisolvens: apt (O31060)
- Caenorhabditis elegans: aprt-1 (P91455)
- Caldanaerobacter subterraneus subsp. tengcongensis (strain DSM 15242 / JCM 11007 / NBRC 100824 / MB4) (Thermoanaerobacter tengcongensis): apt (Q8RAL9)
- Caldicellulosiruptor bescii (strain ATCC BAA-1888 / DSM 6725 / KCTC 15123 / Z-1320) (Anaerocellum thermophilum): apt (B9ML31)
- Caldicellulosiruptor saccharolyticus (strain ATCC 43494 / DSM 8903 / Tp8T 6331): apt (A4XI79)
- Campylobacter concisus (strain 13826): apt (A7ZCG7)
- Campylobacter curvus (strain 525.92): apt (A7GXJ2)
- Campylobacter fetus subsp. fetus (strain 82-40): apt (A0RQ44)
- Campylobacter hominis (strain ATCC BAA-381 / DSM 21671 / CCUG 45161 / LMG 19568 / NCTC 13146 / CH001A): apt (A7I261)
- Campylobacter jejuni (strain RM1221): apt (Q5HUN2)
- Campylobacter jejuni subsp. doylei (strain ATCC BAA-1458 / RM4099 / 269.97): apt (A7H3C4)
- Campylobacter jejuni subsp. jejuni serotype O:2 (strain ATCC 700819 / NCTC 11168): apt (Q9PP06)
- Campylobacter jejuni subsp. jejuni serotype O:23/36 (strain 81-176): apt (A1VZR0)
- Campylobacter jejuni subsp. jejuni serotype O:6 (strain 81116 / NCTC 11828): apt (A8FLX6)
- Candida albicans (strain SC5314 / ATCC MYA-2876) (Yeast): APT1 (Q5ALX8)
- Carboxydothermus hydrogenoformans (strain ATCC BAA-161 / DSM 6008 / Z-2901): apt (Q3AAI8)
- Cenarchaeum symbiosum (strain A): apt (A0RVQ8)
- Cereibacter sphaeroides (strain ATCC 17023 / DSM 158 / JCM 6121 / CCUG 31486 / LMG 2827 / NBRC 12203 / NCIMB 8253 / ATH 2.4.1.) (Rhodobacter sphaeroides): apt (Q3J5E9)
- Cereibacter sphaeroides (strain ATCC 17025 / ATH 2.4.3) (Rhodobacter sphaeroides): apt (A4WQ67)
- Cereibacter sphaeroides (strain ATCC 17029 / ATH 2.4.9) (Rhodobacter sphaeroides): apt (A3PGY5)
- Cereibacter sphaeroides (strain KD131 / KCTC 12085) (Rhodobacter sphaeroides): apt (B9KM05)
- Chelativorans sp. (strain BNC1): apt (Q11GC0)
- Chlorobaculum parvum (strain DSM 263 / NCIMB 8327) (Chlorobium vibrioforme subsp. thiosulfatophilum): apt (B3QQD1)
- Chlorobaculum tepidum (strain ATCC 49652 / DSM 12025 / NBRC 103806 / TLS) (Chlorobium tepidum): apt (Q8KFM9)
- Chlorobium chlorochromatii (strain CaD3): apt (Q3AT37)
- Chlorobium limicola (strain DSM 245 / NBRC 103803 / 6330): apt (B3EFG3)
- Chlorobium luteolum (strain DSM 273 / BCRC 81028 / 2530) (Pelodictyon luteolum): apt (Q3B250)
- Chlorobium phaeobacteroides (strain BS1): apt (B3EMG7)
- Chlorobium phaeobacteroides (strain DSM 266 / SMG 266 / 2430): apt (A1BDK4)
- Chlorobium phaeovibrioides (strain DSM 265 / 1930) (Prosthecochloris vibrioformis (strain DSM 265)): apt (A4SGB1)
- Chloroflexus aurantiacus (strain ATCC 29366 / DSM 635 / J-10-fl): apt (A9WCV7)
- Christiangramia forsetii (strain DSM 17595 / CGMCC 1.15422 / KT0803) (Gramella forsetii): apt (A0LYK2)
- Chromobacterium violaceum (strain ATCC 12472 / DSM 30191 / JCM 1249 / CCUG 213 / NBRC 12614 / NCIMB 9131 / NCTC 9757 / MK): apt (Q7NRK9)
- Chromohalobacter israelensis (strain ATCC BAA-138 / DSM 3043 / CIP 106854 / NCIMB 13768 / 1H11) (Chromohalobacter salexigens): apt (Q1QVQ9)
- Citrifermentans bemidjiense (strain ATCC BAA-1014 / DSM 16622 / JCM 12645 / Bem) (Geobacter bemidjiensis): apt (B5EHF2)
- Citrobacter koseri (strain ATCC BAA-895 / CDC 4225-83 / SGSC4696): apt (A8AJX4)
- Clavibacter michiganensis subsp. michiganensis (strain NCPPB 382): apt (A5CSP7)
- Clavibacter sepedonicus (Clavibacter michiganensis subsp. sepedonicus): apt (B0RGV9)
- Clostridioides difficile (strain 630) (Peptoclostridium difficile): apt (Q183I0)
- Clostridium acetobutylicum (strain ATCC 824 / DSM 792 / JCM 1419 / IAM 19013 / LMG 5710 / NBRC 13948 / NRRL B-527 / VKM B-1787 / 2291 / W): apt (Q97GU0)
- Clostridium beijerinckii (strain ATCC 51743 / NCIMB 8052) (Clostridium acetobutylicum): apt (A6LTN5)
- Clostridium botulinum (strain ATCC 19397 / Type A): apt (A7FY09)
- Clostridium botulinum (strain Alaska E43 / Type E3): apt (B2V345)
- Clostridium botulinum (strain Eklund 17B / Type B): apt (B2TMZ9)
- Clostridium botulinum (strain Hall / ATCC 3502 / NCTC 13319 / Type A): apt (A5I6E1)
- Clostridium botulinum (strain Langeland / NCTC 10281 / Type F): apt (A7GHS8)
- Clostridium botulinum (strain Loch Maree / Type A3): apt (B1L0A2)
- Clostridium botulinum (strain Okra / Type B1): apt (B1IME3)
- Clostridium kluyveri (strain ATCC 8527 / DSM 555 / NBRC 12016 / NCIMB 10680 / K1): apt (A5N1Z4)
- Clostridium kluyveri (strain NBRC 12016): apt (B9E5P8)
- Clostridium novyi (strain NT): apt (A0PZW4)
- Clostridium perfringens (strain 13 / Type A): apt (Q8XJ22)
- Clostridium perfringens (strain ATCC 13124 / DSM 756 / JCM 1290 / NCIMB 6125 / NCTC 8237 / Type A): apt (Q0TP22)
- Clostridium perfringens (strain SM101 / Type A): apt (Q0SRP2)
- Clostridium tetani (strain Massachusetts / E88): apt (Q892A7)
- Colwellia psychrerythraea (strain 34H / ATCC BAA-681) (Vibrio psychroerythus): apt (Q47XQ8)
- Coprothermobacter proteolyticus (strain ATCC 35245 / DSM 5265 / OCM 4 / BT): apt (B5Y8Y0)
- Corynebacterium diphtheriae (strain ATCC 700971 / NCTC 13129 / Biotype gravis): apt (Q6NGY0)
- Corynebacterium efficiens (strain DSM 44549 / YS-314 / AJ 12310 / JCM 11189 / NBRC 100395): apt (Q8FPL0)
- Corynebacterium glutamicum (strain ATCC 13032 / DSM 20300 / JCM 1318 / BCRC 11384 / CCUG 27702 / LMG 3730 / NBRC 12168 / NCIMB 10025 / NRRL B-2784 / 534): apt (O87330)
- Corynebacterium glutamicum (strain R): apt (A4QEM8)
- Corynebacterium jeikeium (strain K411): apt (Q4JVE4)
- Corynebacterium kroppenstedtii (strain DSM 44385 / JCM 11950 / CIP 105744 / CCUG 35717): apt (C4LIX2)
- Cricetulus griseus (Chinese hamster) (Cricetulus barabensis griseus): APRT (P47952)
- Crocosphaera subtropica (strain ATCC 51142 / BH68) (Cyanothece sp. (strain ATCC 51142)): apt (B1WQD7)
- Cronobacter sakazakii (strain ATCC BAA-894) (Enterobacter sakazakii): apt (A7MJV7)
- Cupriavidus metallidurans (strain ATCC 43123 / DSM 2839 / NBRC 102507 / CH34) (Ralstonia metallidurans): apt (Q1LRM9)
- Cupriavidus necator (strain ATCC 17699 / DSM 428 / KCTC 22496 / NCIMB 10442 / H16 / Stanier 337) (Ralstonia eutropha): apt (Q0KEM6)
- Cupriavidus pinatubonensis (strain JMP 134 / LMG 1197) (Cupriavidus necator (strain JMP 134)): apt (Q476D8)
- Cupriavidus taiwanensis (strain DSM 17343 / BCRC 17206 / CCUG 44338 / CIP 107171 / LMG 19424 / R1) (Ralstonia taiwanensis (strain LMG 19424)): apt (B2AGV9)
- Cutibacterium acnes (strain DSM 16379 / KPA171202) (Propionibacterium acnes): apt (Q6A8K3)
- Cyanothece sp. (strain PCC 7425 / ATCC 29141): apt (B8HS80)
- Cytophaga hutchinsonii (strain ATCC 33406 / DSM 1761 / CIP 103989 / NBRC 15051 / NCIMB 9469 / D465): apt (Q11TJ3)
- Debaryomyces hansenii (strain ATCC 36239 / CBS 767 / BCRC 21394 / JCM 1990 / NBRC 0083 / IGC 2968) (Yeast) (Torulaspora hansenii): APT1 (Q6BZF9)
- Desulfitobacterium hafniense (strain DSM 10664 / DCB-2): apt (B8FQU0)
- Desulfitobacterium hafniense (strain Y51): apt (Q24UQ1)
- Desulforamulus reducens (strain ATCC BAA-1160 / DSM 100696 / MI-1) (Desulfotomaculum reducens): apt (A4J2G8)
- Desulfosudis oleivorans (strain DSM 6200 / JCM 39069 / Hxd3) (Desulfococcus oleovorans): apt (A8ZWU1)
- Dichelobacter nodosus (strain VCS1703A): apt (A5EVW7)
- Dictyostelium discoideum (Social amoeba): aprt (Q55C82)
- Dinoroseobacter shibae (strain DSM 16493 / NCIMB 14021 / DFL 12): apt (A8LPV7)
- Dipodillus campestris (North African gerbil) (Gerbillus campestris): APRT (Q64414)
- Drosophila melanogaster (Fruit fly): Aprt (P12426)
- Drosophila pseudoobscura pseudoobscura (Fruit fly): Aprt (P54363)
- Ectopseudomonas mendocina (strain ymp) (Pseudomonas mendocina): apt (A4XVK6)
- Edwardsiella ictaluri (strain 93-146): apt (C5BCZ7)
- Enterobacter sp. (strain 638): apt (A4W7F3)
- Enterococcus faecalis (strain ATCC 700802 / V583): apt (Q834G6)
- Eremothecium gossypii (strain ATCC 10895 / CBS 109.51 / FGSC 9923 / NRRL Y-1056) (Yeast) (Ashbya gossypii): APT1 (Q756E2)
- Erwinia tasmaniensis (strain DSM 17950 / CFBP 7177 / CIP 109463 / NCPPB 4357 / Et1/99): apt (B2VHU9)
- Erythrobacter litoralis (strain HTCC2594): apt (Q2N669)
- Escherichia coli (strain 55989 / EAEC): apt (B7L794)
- Escherichia coli (strain ATCC 8739 / DSM 1576 / NBRC 3972 / NCIMB 8545 / WDCM 00012 / Crooks): apt (B1IZC5)
- Escherichia coli (strain K12 / DH10B): apt (B1XFQ6)
- Escherichia coli (strain K12 / MC4100 / BW2952): apt (C4ZUS3)
- Escherichia coli (strain K12): apt (P69503)
- Escherichia coli (strain SE11): apt (B6I0C1)
- Escherichia coli (strain SMS-3-5 / SECEC): apt (B1LJM6)
- Escherichia coli (strain UTI89 / UPEC): apt (Q1RF67)
- Escherichia coli O127:H6 (strain E2348/69 / EPEC): apt (B7UKE9)
- Escherichia coli O139:H28 (strain E24377A / ETEC): apt (A7ZIM8)
- Escherichia coli O157:H7: apt (Q8XD48)
- Escherichia coli O157:H7 (strain EC4115 / EHEC): apt (B5Z3X9)
- Escherichia coli O17:K52:H18 (strain UMN026 / ExPEC): apt (B7N922)
- Escherichia coli O1:K1 / APEC: apt (A1A8D5)
- Escherichia coli O45:K1 (strain S88 / ExPEC): apt (B7MDZ1)
- Escherichia coli O6:H1 (strain CFT073 / ATCC 700928 / UPEC): apt (P69504)
- Escherichia coli O6:K15:H31 (strain 536 / UPEC): apt (Q0TKH2)
- Escherichia coli O7:K1 (strain IAI39 / ExPEC): apt (B7NIG1)
- Escherichia coli O8 (strain IAI1): apt (B7M3W1)
- Escherichia coli O81 (strain ED1a): apt (B7MQI4)
- Escherichia coli O9:H4 (strain HS): apt (A7ZXC7)
- Escherichia fergusonii (strain ATCC 35469 / DSM 13698 / CCUG 18766 / IAM 14443 / JCM 21226 / LMG 7866 / NBRC 102419 / NCTC 12128 / CDC 0568-73): apt (B7LLQ1)
- Exiguobacterium artemiae (strain DSM 17290 / CCUG 55495 / CIP 109462 / JCM 13490 / 255-15) (Exiguobacterium sibiricum): apt (B1YJG1)
- Exiguobacterium sp. (strain ATCC BAA-1283 / AT1b): apt (C4L531)
- Fervidobacterium nodosum (strain ATCC 35602 / DSM 5306 / Rt17-B1): apt (A7HLE2)
- Finegoldia magna (strain ATCC 29328 / DSM 20472 / WAL 2508) (Peptostreptococcus magnus): apt (B0S0M3)
- Flavobacterium johnsoniae (strain ATCC 17061 / DSM 2064 / JCM 8514 / BCRC 14874 / CCUG 350202 / NBRC 14942 / NCIMB 11054 / UW101) (Cytophaga johnsonae): apt (A5FFL9)
- Francisella philomiragia subsp. philomiragia (strain ATCC 25017 / CCUG 19701 / FSC 153 / O#319-036): apt (B0TWU0)
- Francisella tularensis subsp. holarctica (strain FTNF002-00 / FTA): apt (A7NEG0)
- Francisella tularensis subsp. holarctica (strain LVS): apt (Q2A1J5)
- Francisella tularensis subsp. holarctica (strain OSU18): apt (Q0BK98)
- Francisella tularensis subsp. mediasiatica (strain FSC147): apt (B2SEZ5)
- Francisella tularensis subsp. novicida (strain ATCC 15482 / CCUG 33449 / U112): apt (A0Q8C6)
- Francisella tularensis subsp. tularensis (strain FSC 198): apt (Q14JZ2)
- Francisella tularensis subsp. tularensis (strain SCHU S4 / Schu 4): apt (Q5NII9)
- Francisella tularensis subsp. tularensis (strain WY96-3418): apt (A4IW38)
- Frankia alni (strain DSM 45986 / CECT 9034 / ACN14a): apt (Q0RNU1)
- Frankia casuarinae (strain DSM 45818 / CECT 9043 / HFP020203 / CcI3): apt (Q2JD90)
- Fusobacterium nucleatum subsp. nucleatum (strain ATCC 25586 / DSM 15643 / BCRC 10681 / CIP 101130 / JCM 8532 / KCTC 2640 / LMG 13131 / VPI 4355): apt (Q8RDM9)
- Geobacillus kaustophilus (strain HTA426): apt (Q5KWS2)
- Geobacillus sp. (strain WCH70): apt (C5D514)
- Geobacillus thermodenitrificans (strain NG80-2): apt (A4IRA1)
- Geobacter metallireducens (strain ATCC 53774 / DSM 7210 / GS-15): apt (Q39VR8)
- Geobacter sp. (strain M21): apt (C6E585)
- Geobacter sulfurreducens (strain ATCC 51573 / DSM 12127 / PCA): apt (Q74CZ3)
- Geotalea daltonii (strain DSM 22248 / JCM 15807 / FRC-32) (Geobacter daltonii): apt (B9M4Z1)
- Geotalea uraniireducens (strain Rf4) (Geobacter uraniireducens): apt (A5G4S5)
- Gloeobacter violaceus (strain ATCC 29082 / PCC 7421): apt (Q7NGZ0)
- Gloeothece citriformis (strain PCC 7424) (Cyanothece sp. (strain PCC 7424)): apt (B7KKQ8)
- Gluconacetobacter diazotrophicus (strain ATCC 49037 / DSM 5601 / CCUG 37298 / CIP 103539 / LMG 7603 / PAl5): apt (A9HEW1)
- Gluconobacter oxydans (strain 621H) (Gluconobacter suboxydans): apt (Q5FSN7)
- Granulibacter bethesdensis (strain ATCC BAA-1260 / CGDNIH1): apt (Q0BVB8)
- Haemophilus ducreyi (strain 35000HP / ATCC 700724): apt (Q7VKQ4)
- Haemophilus influenzae (strain 86-028NP): apt (Q4QJV7)
- Haemophilus influenzae (strain ATCC 51907 / DSM 11121 / KW20 / Rd): apt (P43856)
- Haemophilus influenzae (strain PittEE): apt (A5UBP3)
- Haemophilus influenzae (strain PittGG): apt (A5UF74)
- Halalkalibacterium halodurans (strain ATCC BAA-125 / DSM 18197 / FERM 7344 / JCM 9153 / C-125) (Bacillus halodurans): apt (Q9KDH2)
- Halothermothrix orenii (strain H 168 / OCM 544 / DSM 9562): apt (B8CXF1)
- Helicobacter acinonychis (strain Sheeba): apt (Q17W08)
- Helicobacter hepaticus (strain ATCC 51449 / 3B1): apt (Q7VGF2)
- Helicobacter pylori (strain ATCC 700392 / 26695) (Campylobacter pylori): apt (O25296)
- Helicobacter pylori (strain DSM 105292 / G27): apt (B5Z6U3)
- Helicobacter pylori (strain HPAG1): apt (Q1CTV4)
- Helicobacter pylori (strain J99 / ATCC 700824) (Campylobacter pylori J99): apt (Q9ZLQ9)
- Helicobacter pylori (strain P12): apt (B6JLF4)
- Helicobacter pylori (strain Shi470): apt (B2UTQ6)
- Herpetosiphon aurantiacus (strain ATCC 23779 / DSM 785 / 114-95): apt (A9AYX1)
- Histophilus somni (strain 129Pt) (Haemophilus somnus): apt (Q0I3U5)
- Histophilus somni (strain 2336) (Haemophilus somnus): apt (B0UWQ8)
- Homo sapiens (Human): APRT (P07741)
- Hydrogenovibrio crunogenus (strain DSM 25203 / XCL-2) (Thiomicrospira crunogena): apt (Q31JG9)
- Idiomarina loihiensis (strain ATCC BAA-735 / DSM 15497 / L2-TR): apt (Q5QWS1)
- Jannaschia sp. (strain CCS1): apt (Q28MD3)
- Kineococcus radiotolerans (strain ATCC BAA-149 / DSM 14245 / SRS30216): apt (A6WCH4)
- Klebsiella pneumoniae subsp. pneumoniae (strain ATCC 700721 / MGH 78578): apt (A6T5N2)
- Klebsiella variicola (strain 342) (Klebsiella pneumoniae): apt (B5Y0N8)
- Kluyveromyces lactis (strain ATCC 8585 / CBS 2359 / DSM 70799 / NBRC 1267 / NRRL Y-1140 / WM37) (Yeast) (Candida sphaerica): APT1 (Q6CWV0)
- Koribacter versatilis (strain Ellin345): apt (Q1IKJ1)
- Kosmotoga olearia (strain ATCC BAA-1733 / DSM 21960 / TBF 19.5.1): apt (C5CIH1)
- Lachnoclostridium phytofermentans (strain ATCC 700394 / DSM 18823 / ISDg) (Clostridium phytofermentans): apt (A9KIA0)
- Lacticaseibacillus paracasei (strain ATCC 334 / BCRC 17002 / CCUG 31169 / CIP 107868 / KCTC 3260 / NRRL B-441) (Lactobacillus paracasei): apt (Q038P1)
- Lactiplantibacillus plantarum (strain ATCC BAA-793 / NCIMB 8826 / WCFS1) (Lactobacillus plantarum): apt (Q88VH0)
- Lactobacillus acidophilus (strain ATCC 700396 / NCK56 / N2 / NCFM): apt (Q5FJP9)
- Lactobacillus delbrueckii subsp. bulgaricus (strain ATCC 11842 / DSM 20081 / BCRC 10696 / JCM 1002 / NBRC 13953 / NCIMB 11778 / NCTC 12712 / WDCM 00102 / Lb 14): apt (Q1G9R7)
- Lactobacillus delbrueckii subsp. bulgaricus (strain ATCC BAA-365 / Lb-18): apt (Q049X1)
- Lactobacillus gasseri (strain ATCC 33323 / DSM 20243 / BCRC 14619 / CIP 102991 / JCM 1131 / KCTC 3163 / NCIMB 11718 / NCTC 13722 / AM63): apt (Q044A4)
- Lactobacillus helveticus (strain DPC 4571): apt (A8YVP7)
- Lactobacillus johnsonii (strain CNCM I-12250 / La1 / NCC 533): apt (Q74IU0)
- Lactococcus lactis subsp. cremoris (strain MG1363): apt (A2RIW0)
- Lactococcus lactis subsp. cremoris (strain SK11): apt (Q031A0)
- Lactococcus lactis subsp. lactis (strain IL1403) (Streptococcus lactis): apt (Q9CHT5)
- Latilactobacillus sakei subsp. sakei (strain 23K) (Lactobacillus sakei subsp. sakei): apt (Q38W53)
- Leptospira biflexa serovar Patoc (strain Patoc 1 / Ames): apt (B0SIB4)
- Leptospira borgpetersenii serovar Hardjo-bovis (strain JB197): apt (Q04NG3)
- Leptospira borgpetersenii serovar Hardjo-bovis (strain L550): apt (Q04WP5)
- Leptospira interrogans serogroup Icterohaemorrhagiae serovar Lai (strain 56601): apt (Q8EXN2)
- Leptospira interrogans serogroup Icterohaemorrhagiae serovar copenhageni (strain Fiocruz L1-130): apt (Q75FP0)
- Leuconostoc citreum (strain KM20): apt (B1MZQ2)
- Leuconostoc mesenteroides subsp. mesenteroides (strain ATCC 8293 / DSM 20343 / BCRC 11652 / CCM 1803 / JCM 6124 / NCDO 523 / NBRC 100496 / NCIMB 8023 / NCTC 12954 / NRRL B-1118 / 37Y): apt (Q03W57)
- Levilactobacillus brevis (strain ATCC 367 / BCRC 12310 / CIP 105137 / JCM 1170 / LMG 11437 / NCIMB 947 / NCTC 947) (Lactobacillus brevis): apt (Q03QP8)
- Ligilactobacillus salivarius (strain UCC118) (Lactobacillus salivarius): apt (Q1WT53)
- Listeria innocua serovar 6a (strain ATCC BAA-680 / CLIP 11262): apt (P0A2X6)
- Listeria monocytogenes serotype 4a (strain HCC23): apt (B8DHM4)
- Listeria monocytogenes serotype 4b (strain CLIP80459): apt (C1KVH1)
- Listeria monocytogenes serotype 4b (strain F2365): apt (Q71ZE6)
- Listeria monocytogenes serovar 1/2a (strain ATCC BAA-679 / EGD-e): apt (P0A2X5)
- Listeria welshimeri serovar 6b (strain ATCC 35897 / DSM 20650 / CCUG 15529 / CIP 8149 / NCTC 11857 / SLCC 5334 / V8): apt (A0AIX3)
- Lysinibacillus sphaericus (strain C3-41): apt (B1HV83)
- Macrococcoides caseolyticum (strain JCSC5402) (Macrococcus caseolyticus): apt (B9E711)
- Malacoplasma penetrans (strain HF-2) (Mycoplasma penetrans): apt (Q8EUA8)
- Mannheimia succiniciproducens (strain KCTC 0769BP / MBEL55E): apt (Q65U83)
- Maricaulis maris (strain MCS10) (Caulobacter maris): apt (Q0ARQ1)
- Maridesulfovibrio salexigens (strain ATCC 14822 / DSM 2638 / NCIMB 8403 / VKM B-1763) (Desulfovibrio salexigens): apt (C6BSW0)
- Marinobacter nauticus (strain ATCC 700491 / DSM 11845 / VT8) (Marinobacter aquaeolei): apt (A1U4H0)
